L-Tryptophan (cpd00065) in ModelSEED biochemistry

formula C11H12N2O2, charge 0, mass 204.0; SMILES [NH3+][C@@H](Cc1c[nH]c2ccccc12)C(=O)[O-]; InChIKey QIVBCDIJIAJPQS-VIFPVBQESA-N

Synonyms: (2S)-2-ammonio-3-(1H-indol-3-yl)propanoate; (2S)-2-azaniumyl-3-(1H-indol-3-yl)propanoate; (S)-alpha-Amino-beta-(3-indolyl)-propionic acid; 2-amino-3-indolylpropanic acid; L-trp; Tryptophan; trofan; trp

KEGG C00078; MetaCyc TRP; ChEBI 57912; BiGG trp__L

Formed in:
- L-Serine + indol => H2O + L-Tryptophan (rxn00474, EC 4.2.1.122, 4.2.1.20)
- H2O + L-Tryptophanamide <=> NH3 + L-Tryptophan (rxn00481, EC 3.5.1.57)
- L-Serine + Indoleglycerol phosphate <=> H2O + L-Tryptophan + Glyceraldehyde3-phosphate (rxn01964, EC 4.2.1.20)
- L-Tryptophan [outside] <=> L-Tryptophan [inside] (rxn05222)
- L-Tryptophan [outside] + H+ [outside] <=> L-Tryptophan [inside] + H+ [inside] (rxn05663, EC 2.A.3.1.-)
- H2O + O2 + N-Methyltryptophan <=> H2O2 + Formaldehyde + L-Tryptophan (rxn08965, EC 1.5.3.2)
- L-Methionine + Indolepyruvate <=> L-Tryptophan + 4-methylthio 2-oxobutyrate (rxn11348)
- L-Tryptophan [outside] + H+ [third compartment] <=> L-Tryptophan [inside] + H+ [inside] (rxn12458)
- H2O + Protein-With-N-Terminal-Tryptophans <=> L-Tryptophan + H+ + Peptides (rxn18030, EC 3.4.11.17)
- H2O [inside] + ATP [inside] + L-Tryptophan [outside] => ADP [inside] + Phosphate [inside] + L-Tryptophan [inside] + H+ [inside] (rxn18585, EC 3.6.3.22)
- 3-aminomethylindole => L-Tryptophan (rxn25070)
- L-Serine + C'-(3-Indolyl)-glycerol 3-phosphate <=> H2O + L-Tryptophan + H+ + Glyceraldehyde3-phosphate (rxn30066, EC 4.2.1.20)
- L-Serine + C'-(3-Indolyl)-glycerol 3-phosphate <=> H2O + L-Tryptophan + sn-glycero-3-Phospho-1-inositol (rxn30202)
- ADP [inside] + L-Tryptophan [inside] => ATP [inside] + L-Tryptophan [outside] (rxn34119)
- indol + Dehydroalanine => L-Tryptophan (rxn41531)
- H2O + O2 + Abrine => H2O2 + Formaldehyde + L-Tryptophan (rxn43012, EC 1.5.3.2)
- H2O + Protein-With-N-Terminal-Tryptophans <=> L-Tryptophan + N-Terminal amino acid (rxn46563, EC 3.4.11.17)
- H2O + N-(9Z-octadecenoyl)-L-tryptophan <=> L-Tryptophan + Oleate (rxn55622)
- H2O + H+ + an N-(fatty acyl)-L-tryptophan <=> Carboxylic acid + L-Tryptophan (rxn55623)
- L-Kynurenine + Indolepyruvate => H2O + L-Tryptophan + Kynurenate (rxn56008)
- L-Kynurenine + Indolepyruvate <=> L-Tryptophan + 4-(2-Aminophenyl)-2,4-dioxobutanoate (rxn56009)
- L-Tryptophan [inside] + Na+ [inside] <=> L-Tryptophan [outside] + Na+ [outside] (rxn56495)
Consumed in:
- H2O + L-Tryptophan <=> NH3 + Pyruvate + indol (rxn00473, EC 4.1.99.1)
- H2O + NAD + L-Tryptophan <=> NADH + NH3 + H+ + Indolepyruvate (rxn00475, EC 1.4.1.19)
- H2O + NADP + L-Tryptophan <=> NADPH + NH3 + H+ + Indolepyruvate (rxn00476, EC 1.4.1.19)
- H2O + O2 + L-Tryptophan => NH3 + H2O2 + Indolepyruvate (rxn00477, EC 1.4.3.2)
- O2 + L-Tryptophan => N-Formylkynurenine (rxn00478, EC 1.13.11.11, 1.13.11.52)
- O2 + L-Tryptophan => H2O + CO2 + Indole-3-acetamide (rxn00479, EC 1.13.12.3)
- O2 + L-Tryptophan + H+ => CO2 + NH3 + 3-Indoleglycolaldehyde (rxn00480, EC 1.13.99.3)
- S-Adenosyl-L-methionine + L-Tryptophan <=> S-Adenosyl-homocysteine + H+ + Abrine (rxn00482)
- 2-Oxoglutarate + L-Tryptophan <=> L-Glutamate + Indolepyruvate (rxn00483, EC 2.6.1.27)
- L-Tryptophan + H+ => CO2 + Tryptamine (rxn00484, EC 4.1.1.105, 4.1.1.28)
- L-Tryptophan + Phenylpyruvate <=> L-Phenylalanine + Indolepyruvate (rxn01002, EC 2.6.1.28)
- L-Tryptophan + DMAPP => PPi + 4-(3-Methylbut-2-enyl)-L-tryptophan (rxn01212, EC 2.5.1.34)
- O2 + L-Tryptophan + Tetrahydrobiopterin => H2O + Dihydrobiopterin + 5-Hydroxy-L-tryptophan (rxn01325, EC 1.14.16.4)
- L-Tryptophan + DMAPP => PPi + Dimethylallyltryptophan (rxn02109, EC 2.5.1.34)
- O2 + L-Tryptophan => H2O2 + alpha,beta-Didehydrotryptophan (rxn03627, EC 1.3.3.10)
- O2 + L-Tryptophan + Tetrahydrobiopterin => 5-Hydroxy-L-tryptophan + 4a-Hydroxytetrahydrobiopterin (rxn04991, EC 1.14.16.4)
- 0.4928 L-Glutamate + 0.7723 Glycine + 0.5051 L-Alanine + 0.6114 L-Lysine + 0.2801 L-Aspartate + 0.3653 L-Arginine + 0.4928 L-Glutamine + 0.4091 L-Serine + 0.2145 L-Methionine + 0.1028 L-Tryptophan + 0.3329 L-Phenylalanine + 0.2097 L-Tyrosine + 0.1073 L-Cysteine + 0.6555 L-Leucine + 0.1546 L-Histidine + 0.3041 L-Proline + 0.2801 L-Asparagine + 0.5807 L-Valine + 0.3526 L-Threonine + 0.5107 L-Isoleucine <=> Protein (rxn05296)
- ATP + L-Tryptophan + tRNA(Trp) <=> PPi + AMP + H+ + L-Tryptophanyl-tRNA(Trp) (rxn06448, EC 6.1.1.2)
- ATP + L-Alanine + L-Tryptophan <=> ADP + Phosphate + H+ + Ala-Trp (rxn09923)
- ATP + L-Serine + L-Tryptophan <=> ADP + Phosphate + H+ + Ser-Trp (rxn09924)
- L-Tryptophan + 4MOP <=> L-Leucine + Indolepyruvate (rxn11202)
- L-Tryptophan + 3MOP <=> Indolepyruvate + L-Isoleucine (rxn11203)
- L-Tryptophan + 4-methylthio 2-oxobutyrate => L-Methionine + p-hydroxyphenylpyruvate (rxn11204)
- L-Tryptophan + p-hydroxyphenylpyruvate <=> L-Tyrosine + Indolepyruvate (rxn11205)
- 430.6 ATP + 3.6 L-Glutamate + 9.2 Glycine + 8.6 L-Alanine + 7.2 L-Lysine + 3.1 L-Aspartate + 4.1 L-Arginine + 6.4 L-Glutamine + 5.1 L-Serine + 2.5 L-Methionine + 1.7 L-Tryptophan + 3.8 L-Phenylalanine + 2.7 L-Tyrosine + 3.4 L-Cysteine + 8.7 L-Leucine + 1.5 L-Histidine + 3.5 L-Proline + 5.9 L-Asparagine + 7.2 L-Valine + 5.6 L-Threonine + 6.1 L-Isoleucine <=> 430.6 ADP + 430.6 Phosphate + 100 PROT (rxn11295)
- NADPH + O2 + L-Tryptophan <=> H2O + NADP + CO2 + H+ + Indole-3-acetaldoxime (rxn11697, EC 1.14.13.-)
- ATP + L-Tryptophan + tRNA <=> PPi + AMP + L-Tryptophanyl-tRNA(Trp) (rxn13033)
- ATP [inside] + L-Tryptophan [outside] + tRNA(Trp) [inside] <=> PPi [inside] + AMP [inside] + H+ [inside] + L-Tryptophanyl-tRNA(Trp) [inside] (rxn13170)
- 2 NADPH + 2 O2 + L-Tryptophan + 2 H+ => 3 H2O + 2 NADP + CO2 + 3-Indoleacetaldoxime (rxn14002, EC 1.14.13.125)
- S-Adenosyl-L-methionine + L-Tryptophan <=> S-Adenosyl-homocysteine + H+ + L-2-Methyltryptophan (rxn15744, EC 2.1.1.106)
- O2 + L-Tryptophan + H+ + Cl- + FADH2 => 2 H2O + FAD + 7-Chloro-L-tryptophan (rxn16414, EC 1.14.14.7, 1.14.19.9)
- NADPH + O2 + L-Tryptophan => H2O + NADP + N-Hydroxy-L-tryptophan (rxn16426, EC 1.14.13.125)
- L-Tryptophan + DMAPP => PPi + 7-(3-Methylbut-2-enyl)-L-tryptophan (rxn16482, EC 2.5.1.80)
- Pyruvate + L-Tryptophan <=> L-Alanine + Indolepyruvate (rxn20881, EC 2.6.1.-, 2.6.1.99)
- ATP + L-Tryptophan + Indoleacetate <=> PPi + AMP + H+ + IAA-Trp (rxn20907, EC 6.3.-.-)
- O2 + L-Tryptophan => H2O2 + 2-imino-3-(indol-3-yl)propanoate (rxn21218, EC 1.4.3.-, 1.4.3.23)
- FAD + L-Tryptophan + H+ + Cl- <=> FADH2 + 5-chloro-L-tryptophan (rxn21402, EC 1.3.98.-)
- O2 + L-Tryptophan + 3 H+ => H2O + CO2 + NH3 + Indoleacetaldehyde (rxn24070, EC 1.13.99.3)
- O2 + L-Tryptophan => N-Formyl-L-kynurenine (rxn25059, EC 1.13.11.11, 1.13.11.52)
- ATP + L-Tryptophan + TRP-tRNAs <=> PPi + AMP + 2 H+ + Charged-TRP-tRNAs (rxn27394, EC 6.1.1.2)
- O2 + L-Tryptophan + TETRA-H-BIOPTERIN => 5-HTP + 4alpha-hydroxy-5,6,7,8-tetrahydrobiopterin (rxn27395, EC 1.14.16.4)
- H2O + L-Tryptophan + NAD-P-OR-NOP <=> NH3 + H+ + Indolepyruvate + NADH-P-OR-NOP (rxn27396, EC 1.4.1.19)
- L-Tryptophan + PC00007 <=> CPLX-125 (rxn28634)
- NADPH + O2 + L-Tryptophan => NADP + CO2 + 3-Indoleacetaldoxime (rxn30786)
- 0.378 L-Glutamate + 0.74 Glycine + 0.624 L-Alanine + 0.38 L-Lysine + 0.417 L-Aspartate + 0.319 L-Arginine + 0.529 L-Serine + 0.372 L-Methionine + 0.272 L-Tryptophan + 0.336 L-Phenylalanine + 0.307 L-Tyrosine + 0.423 L-Leucine + 0.358 L-Histidine + 0.483 L-Proline + 0.474 L-Valine + 0.467 L-Threonine + 0.423 L-Isoleucine + 0.231 L-Cystine <=> Amino acid (rxn31586)
- 1.527 L-Glutamate + 0.044 Glycine + 1.153 L-Alanine + 5.7e-05 L-Lysine + 0.414 L-Aspartate + 0.096 L-Arginine + 0.612 L-Serine + 0.123 L-Methionine + 0.004 L-Tryptophan + 0.313 L-Phenylalanine + 0.244 L-Tyrosine + 1.509 L-Leucine + 0.091 L-Histidine + 0.762 L-Proline + 0.249 L-Valine + 0.175 L-Threonine + 0.464 L-Isoleucine + 0.031 L-Cystine <=> Protein (rxn31601)
- NADPH + O2 + L-Tryptophan => H2O + NADP + ADP + CO2 + 3-Indoleacetaldoxime (rxn31729, EC 1.14.13.-)
- NADPH + O2 + L-Tryptophan => H2O + NADP + CO2 + H+ + 3-Indoleacetaldoxime (rxn32337, EC 1.14.13.-)
- L-Tryptophan <=> L-Tryptophan_biomass (rxn34292)
- NADPH + O2 + L-Tryptophan + H+ => H2O + NADP + 9-N-hydroxy-L-tryptophan (rxn42002)
- 3 ATP + L-Tryptophan + 2 Anthranilate => H2O + 3 PPi + 3 AMP + H+ + (7S)-7-(1H-Indol-3-ylmethyl)quinazolino[3,2-d][1,4]benzodiazepine-6,9(7H,14H)-dione (rxn42162)
- 2 ATP + L-Tryptophan + L-Histidine => 2 PPi + 2 AMP + 2 H+ + HTD (rxn42181)
- O2 + L-Tryptophan + H+ + Cl- + FADH2 => 2 H2O + FAD + 5-chloro-L-tryptophan (rxn42431, EC 1.14.19.58)
- L-Tryptophan + D-Ribulose5-phosphate => H2O + Phosphate + Formaldehyde + H+ + Acetol + (2S)-3-(1H-indol-3-yl)-2-isocyanopropanoate (rxn42838, EC 4.1.99.25)
- 2 O2 + L-Tryptophan + 2 Reduced flavin <=> 3 H2O + CO2 + 2 H+ + 3-Indoleacetaldoxime + 2 Flavin (rxn43101, EC 1.14.14.156)
- 2 ATP + L-Tryptophan + Anthranilate => 2 ADP + 2 Phosphate + H+ + (R)-benzodiazepine dione (rxn44014)
- ATP + L-Tryptophan + ACP <=> PPi + AMP + Trp-Tryptophanyl-Carrier-Proteins (rxn44342, EC 6.2.1.af)
- O2 + L-Tryptophan + H+ + Donor-H2 <=> H2O + CO2 + NH3 + Indoleacetaldehyde + Acceptor (rxn44398)
- 3 ATP + L-Tryptophan + 2 Anthranilate => H2O + 3 PPi + 3 AMP + H+ + (7S)-7-(1H-Indol-3-ylmethyl)-6,7-dihydroquinazolino[3,2-a][1,4]benzodiazepine-5,13-dione (rxn44463)
- ATP + NADPH + L-Tryptophan + H+ + CPD-17434 <=> H2O + NADP + PPi + AMP + ACP + prochaetoglobosin I (rxn44498)
- 3 ATP + L-Alanine + L-Tryptophan + Anthranilate => H2O + 3 PPi + 3 AMP + 2 H+ + ardeemin FQ (rxn44718)
- 3 ATP + L-Alanine + L-Tryptophan + Anthranilate => H2O + 3 PPi + 3 AMP + 2 H+ + FQF (rxn45375)
- O2 + L-Tryptophan + Tetrahydrobiopterin => 5-HTP + 4alpha-hydroxy-5,6,7,8-tetrahydrobiopterin (rxn45418, EC 1.14.16.4)
- ATP + L-Tryptophan + H+ => PPi + (L-tryptophanyl)adenylate (rxn45639)
- O2 + L-Tryptophan + H+ + Cl- + FADH2 => 2 H2O + FAD + 6-chloro-L-tryptophan (rxn45898)
- L-Tryptophan <=> NH3 + 3-(3-indolyl)acrylic acid (rxn46130, EC 4.3.1.31)
- Pyruvate + L-Tryptophan => L-Alanine (rxn46162, EC 2.6.1.99)
- 2 ATP + L-Tryptophan + L-Proline => 2 ADP + 2 Phosphate + 2 H+ + Brevianamide F (rxn46398)
- ATP + L-Tryptophan + TRP-tRNAs <=> PPi + AMP (rxn46484, EC 6.1.1.2)
- ATP + L-Tryptophan + Acetoacetyl-ACP <=> PPi + AMP + 2 H+ + ACP + alpha-acetyl-gamma-(beta-indolyl)methyltetramate (rxn46796)
- O2 + L-Tryptophan + Reduced flavin <=> H2O + 2 H+ + Flavin + N-Hydroxy-L-tryptophan (rxn46851)
- 2 NADPH + L-Methionine + L-Tryptophan + 3 H+ + L-Valine <=> 2 H2O + 2 NADP + Homocysteine + N-methyl-L-valyl-L-tryptophanol (rxn47279)
- O2 + L-Tryptophan + reduced [NADPH--hemoprotein reductase] <=> H2O + 2 H+ + N-Hydroxy-L-tryptophan + oxidized [NADPH--hemoprotein reductase] (rxn49662)
- 2 O2 + L-Tryptophan + 2 reduced [NADPH--hemoprotein reductase] <=> 3 H2O + CO2 + 2 H+ + 3-Indoleacetaldoxime + 2 oxidized [NADPH--hemoprotein reductase] (rxn50164)
- 2 ATP + L-Tryptophan + L-Proline => 2 PPi + 2 AMP + 2 H+ + Brevianamide F (rxn50445)
- L-Tryptophan <=> D-Tryptophan (rxn54887)
- ATP + L-Tryptophan + holo-[peptidyl-carrier protein] <=> PPi + AMP + L-tryptophyl-[peptidyl-carrier protein] (rxn55127)
- 2 ATP + NADPH + L-Tryptophan + L-Proline => H2O + NADP + 2 PPi + 2 AMP + H+ + (S)-3-(indol-3-ylmethyl)-6,7,8,8a-tetrahydropyrrolo[1,2-a]pyrazin-1-one (rxn55230)
- H2O + ATP + L-Tryptophan => PPi + AMP + H+ + D-Tryptophan (rxn55556)
- Acetyl-CoA + L-Tryptophan + Malonyl-CoA <=> H2O + 2 CoA + CO2 + alpha-acetyl-gamma-(beta-indolyl)methyltetramate (rxn56194)
- Glyoxalate + L-Tryptophan => Glycine + Indolepyruvate (rxn56666)
- O2 + L-Tryptophan => H2O2 + (2S)-2-amino-3-[(3Z)-indol-3-ylidene]propanoate (rxn57170)
- O2 + L-Tryptophan + Tetrahydropteridine <=> 5-HTP + a 4a-hydroxytetrahydropteridine (rxn57259)
- L-Tryptophan + anthraniloyl-[AnaPS NRPS] <=> H2O + (R)-benzodiazepine dione + an [aryl-carrier-protein] domain within AnaPS NRPS (rxn58120)
- 2 H2O + 2 O2 + L-Tryptophan + H+ => CO2 + NH3 + 2 H2O2 + 3-Indoleglycolaldehyde (rxn58760)
- ATP + L-Tryptophan + Anthranilate => H2O + PPi + AMP + (R)-benzodiazepine dione (rxn58839)
- H2O + O2 + L-Tryptophan + H+ => CO2 + NH3 + H2O2 + Indoleacetaldehyde (rxn59490)